polyketide synthase FkbC
KEGG ortholog K16376
Symbol: fkbC

Pathways:
- Type I polyketide structures (map01052)

Functional classification:
- KEGG Orthology (KO) > Brite Hierarchies > Protein families: metabolism > Polyketide biosynthesis proteins
- Polyketide biosynthesis proteins > Polyketide synthase (PKS) > Modular type I PKS > cis-AT PKS > Immunomycin PKS

References:
- Wu K et al. The FK520 gene cluster of Streptomyces hygroscopicus var. ascomyceticus (ATCC 14891) contains genes for biosynthesis of unusual polyketide extender units. Gene 251:81-90 (2000) doi:10.1016/S0378-1119(00)00171-2
- Motamedi H and Shafiee A. The biosynthetic gene cluster for the macrolactone ring of the immunosuppressant FK506. Eur J Biochem 256:528-34 (1998) PMID:9780228
- Mo S et al. Biosynthesis of the allylmalonyl-CoA extender unit for the FK506 polyketide synthase proceeds through a dedicated polyketide synthase and facilitates the mutasynthesis of analogues. J Am Chem Soc 133:976-85 (2011) doi:10.1021/ja108399b
